Assembly of the RAD50-MRE11-NBS1 complex at DNA double-strand breaks
Signed pathway graph from Reactome. Organism: Homo sapiens.

RAD50:MRE11 complex is a complex of RAD50, MRE11A
MRN is a complex of NBN, RAD50:MRE11 complex
DNA double-strand break ends: MRN complex is a complex of gamma-H2AX:NBS1 complex at the site of double-strand break, MRN

Genes (3): MRE11, NBN, RAD50